mir92b (ZFIN:ZDB-MIRNAG-081203-9)
GO-CAM causal activity model. Organism: Danio rerio.

Annotated activities:
- mir92b acts causally upstream of or within left/right pattern formation [genetic interaction: PMID 21447552]
- mir92b acts causally upstream of or within miRNA-mediated post-transcriptional gene silencing [genetic interaction: PMID 21447552]